MNXR156394: Transport of 5-Guanidino-2-Oxopentanoic Acid, Extracellular

Reaction: 5-guanidino-2-oxopentanoate [side 1] = 5-guanidino-2-oxopentanoate [side 2]
Mass and charge balanced. Transport between compartments.
Compounds:
- 5-guanidino-2-oxopentanoate (MNXM1037; chebi:58489), C6H11N3O3, charge 0, SMILES NC(=[NH2+])NCCCC(=O)C(=O)[O-]

The same reaction in each source database:
- BiGG 5G2OXPTte (Transport of 5-Guanidino-2-Oxopentanoic Acid, Extracellular): 2-Oxoarginine [extracellular] = 2-Oxoarginine [cytosol]
- BiGG 5G2OXPTtx (Transport of 5-Guanidino-2-Oxopentanoic Acid, Peroxisomal): 2-Oxoarginine [cytosol] = 2-Oxoarginine [peroxisome]
- BiGG EX_5g2oxpt_e (Exchange of 5-Guanidino-2-Oxopentanoic Acid): 2-Oxoarginine [model boundary] = 2-Oxoarginine [extracellular]
- BiGG OARGtex (Oxo arginine transport via diffusion extracellular to periplasm): 2-Oxoarginine [periplasm] = 2-Oxoarginine [extracellular]
- VMH 5G2OXPTte: 5-guanidino-2-oxopentanoic acid [cytosol] => 5-guanidino-2-oxopentanoic acid [extracellular]
- VMH 5G2OXPTtx: 5-guanidino-2-oxopentanoic acid [peroxisome] => 5-guanidino-2-oxopentanoic acid [cytosol]
